Pathway figure: Mechanism of microglial activation by fibrillarBA and PrP peptides responsible for neurotoxicity
Paper: Identification of Microglial Signal Transduction Pathways Mediating a Neurotoxic Response to Amyloidogenic Fragments of β-Amyloid and Prion Proteins. Colin K. Combs, et al. J Neurosci. 1999 Feb 1;19(3):928-939. PMC6782151, Fig. 11
Automatic matches of the figure's words to Homo sapiens gene names (unchecked): LYN, SYK, GRB2

Caption: Mechanism of microglial activation by fibrillarβA and PrP peptides responsible for neurotoxicity. A schematic is shown detailing the defined tyrosine kinase-based signaling pathway by which βA andPrP fibrils activate microglia and monocytes to elicit production of neurotoxic factors. Indicated are points in the signaling pathway at which specific enzyme inhibition can alleviate production of the neurotoxic products. IL1-β, Interleukin-1-β; TNFα, tumor necrosis factor α;Y, tyrosine phosphorylation.
